hsa-miR-7106-5p
Homo sapiens, miRTarBase

Content: experimentally tested microRNA to target interactions; genes are those of the organism named

Weak evidence from HITS-CLIP, PMID 19536157 (6):
PGPEP1, SCAND3, BTNL3, DPYSL5, ZNF503, ZCCHC24

Weak evidence from HITS-CLIP, PMID 22927820 (2):
SNX27, ZNF674

Weak evidence from HITS-CLIP, PMID 23313552 (81):
ADIPOQ, AGBL5, AGTRAP, AGXT2, ANKRD40, ARL10, ATXN3, C11orf58, C3, CAMLG, CDH7, CEP104, CLCC1, COX18, DHDDS, DHODH, DTD2, EPG5, EVI5, FBXO45, FNIP1, FYTTD1, GAPVD1, GARIN1A, GEMIN4,
GLUL, GOLGA3, GPBP1, GPKOW, HAVCR1, INMT, KIAA1328, LLGL1, MANSC1, MICOS10, MIDN, MOB3A, MOCS3, MRNIP, MSL2, MYADM, NCMAP, NDUFS5, PIGR, PJVK, PLLP, PNMA2, PRR13, PURB, QPCTL,
RAB33B, RAB4A, RETREG2, SCNM1, SFT2D2, SIT1, SLC1A5, SLC60A1, SNRPD3, SPAST, SYTL3, TACO1, TES, TMEM120B, TMPRSS12, TNFRSF13C, TTC21B, WARS1, YME1L1, ZMYM1, ZNF117, ZNF17, ZNF417, ZNF460, ZNF548,
ZNF641, ZNF681, ZNF695, ZNF708, ZNF749, ZYG11A

Weak evidence from HITS-CLIP, PMID 23706177 (21):
- ARL8B (ARF like GTPase 8B)
- BRI3BP (BRI3 binding protein)
- COX6B1 (cytochrome c oxidase subunit 6B1)
- DUSP19 (dual specificity phosphatase 19)
- EIF4A3 (eukaryotic translation initiation factor 4A3)
- EXOSC2 (exosome component 2)
- F2RL2 (coagulation factor II thrombin receptor like 2)
- IBA57 (iron-sulfur cluster assembly factor IBA57)
- IKZF3 (IKAROS family zinc finger 3)
- INTS7 (integrator complex subunit 7)
- ITGA3 (integrin subunit alpha 3)
- MAPK1IP1L (mitogen-activated protein kinase 1 interacting protein 1 like)
- PHACTR4 (phosphatase and actin regulator 4)
- PLEKHB2 (pleckstrin homology domain containing B2)
- PRIM2 (DNA primase subunit 2)
- PRXL2C (peroxiredoxin like 2C)
- SAR1A (secretion associated Ras related GTPase 1A)
- SLC11A2 (solute carrier family 11 member 2)
- SLC38A7 (solute carrier family 38 member 7)
- SMS (spermine synthase)
- TRMT9B (tRNA methyltransferase 9B (putative))

Weak evidence from HITS-CLIP, PMID 23824327 (172):
ABI2, ACAA2, ACAP2, AFG2A, AGAP9, AHR, AKIP1, ANGPT4, APOBEC3F, AQP6, ARMH3, ARSK, ATF6, ATL3, ATP1B4, ATP6V1A, CAPN7, CAPZB, CBY3, CCDC77, CCL22, CD3D, CDKAL1, CEP43, CEP97,
CERT1, CHMP1B, CHORDC1, CLEC7A, COXFA4P1, CPM, CPSF2, CRCP, CRIPT, CRKL, CRTAP, CSTF1, CYLD, DESI1, DNAH9, DNAL1, DOCK7, DSEL, DSN1, EBNA1BP2, ERCC6L2, FAT3, FBXW8, FOSL2, FRRS1,
GCNT4, GGCX, GLP2R, GPC4, GRWD1, HECTD3, HINT1, HOOK3, HSD17B12, IGF1, IGSF6, ING1, ITGB3, KIAA1210, KIF1C, KLHL21, KLHL26, KLLN, LINC00598, LONRF2, LRIG2, LRRC47, LYSET, MACF1, MBL2,
MCF2L2, MED28, MMAB, MOB1B, MRPS16, MTMR10, MYH9, NAV1, NDUFA7, NKRF, NPR1, NUDT19, NUP155, OSBPL10, OSBPL2, PAPOLA, PCDHB11, PDE7A, PGAM5, PLCE1, PLD6, PLEKHA1, PLEKHH1, PMPCA, POLR3D,
POLR3K, POPDC1, PPEF2, PPM1D, PPM1L, PPTC7, PRICKLE1, PRRG4, PTRH2, RAB36, RAP2B, RASSF9, RBMS2, RFTN2, RHOF, RNF24, RPL7L1, RRAD, SCD5, SGTB, SLC10A6, SLC16A4, SLC19A3, SLC1A2, SLC25A34,
SLC29A4, SLFN12L, SMAD9, SMTNL2, SNRPD1, SNX1, SSR1, SSR3, STK4, STRIP2, SYNJ2, TASOR, TBC1D19, TESMIN, THAP5, TIAL1, TMEM91, TMPPE, TMPRSS11BNL, TMTC1, TOR1AIP2, TOX4, TRAF3IP2, TRIM13, TRIM65,
TRIM66, TRUB2, TTC39B, UBE2D4, UBXN2B, ULBP3, UQCRQ, WDR75, WIZ, WWTR1, XKR4, ZKSCAN3, ZNF124, ZNF280C, ZNF284, ZNF324B, ZNF451, ZNF500, ZNF665, ZNF701, ZNF770, ZNF878

Weak evidence from HITS-CLIP, PMID 24906430 (2):
CHST11, UBLCP1

Weak evidence from HITS-CLIP, PMID 27418678 (10):
- ARL5C (ARF like GTPase 5C)
- RAB21 (RAB21, member RAS oncogene family)
- P3H2 (prolyl 3-hydroxylase 2)
- SHISA2 (shisa family member 2)
- TVP23C (trans-golgi network vesicle protein 23 homolog C)
- RBM43 (RNA binding motif protein 43)
- NRIP3 (nuclear receptor interacting protein 3)
- TRAPPC2 (trafficking protein particle complex subunit 2)
- MAPKAPK5 (MAPK activated protein kinase 5)
- MATN3 (matrilin 3)

Weak evidence from HITS-CLIP, PMID 28735896 (2):
ETV3, REG3A

Weak evidence from PAR-CLIP, PMID 20371350 (33):
- HES6 (hes family bHLH transcription factor 6)
- IQSEC3 (IQ motif and Sec7 domain ArfGEF 3)
- DNAH10OS (dynein axonemal heavy chain 10 opposite strand)
- ONECUT3 (one cut homeobox 3)
- VPS37D (VPS37D subunit of ESCRT-I)
- THRA (thyroid hormone receptor alpha)
- RGS19 (regulator of G protein signaling 19)
- KLK10 (kallikrein related peptidase 10)
- SLC35E2A (solute carrier family 35 member E2A (pseudogene))
- TRIM67 (tripartite motif containing 67)
- TPCN2 (two pore segment channel 2)
- PRRC2B (proline rich coiled-coil 2B)
- EXOC8 (exocyst complex component 8)
- GPRC5C (G protein-coupled receptor class C group 5 member C)
- RPH3A (rabphilin 3A)
- CELSR2 (cadherin EGF LAG seven-pass G-type receptor 2)
- ZBTB37 (zinc finger and BTB domain containing 37)
- RAP1GAP2 (RAP1 GTPase activating protein 2)
- TMEM184A (transmembrane protein 184A)
- IWS1 (interacts with SUPT6H, CTD assembly factor 1)
- ARPC3 (actin related protein 2/3 complex subunit 3)
- SUSD1 (sushi domain containing 1)
- IL21R (interleukin 21 receptor)
- CACNA1C (calcium voltage-gated channel subunit alpha1 C)
- GCFC2 (GC-rich sequence DNA-binding factor 2)
- DNAJC24 (DnaJ heat shock protein family (Hsp40) member C24)
- RPP25 (ribonuclease P/MRP subunit p25)
- CBS (cystathionine beta-synthase)
- PLAGL2 (PLAG1 like zinc finger 2)
- CRMP1 (collapsin response mediator protein 1)
- SLC27A1 (solute carrier family 27 member 1)
- PRELP (proline and arginine rich end leucine rich repeat protein)
- PCSK9 (proprotein convertase subtilisin/kexin type 9)

Weak evidence from PAR-CLIP, PMID 21572407 (5):
- PEX11B (peroxisomal biogenesis factor 11 beta)
- DCAF7 (DDB1 and CUL4 associated factor 7)
- TMEM138 (transmembrane protein 138)
- KLF8 (KLF transcription factor 8)
- BMP3 (bone morphogenetic protein 3)

Weak evidence from PAR-CLIP, PMID 22012620 (3):
- PFN1 (profilin 1)
- PHC1 (polyhomeotic homolog 1)
- RPRD2 (regulation of nuclear pre-mRNA domain containing 2)

Weak evidence from PAR-CLIP, PMID 22100165 (4):
- RAD51B (RAD51 paralog B)
- ZNF491 (zinc finger protein 491)
- BEST3 (bestrophin 3)
- CCND3 (cyclin D3)

Weak evidence from PAR-CLIP, PMID 22291592 (2):
CSNK1G2 RGS6

Weak evidence from PAR-CLIP, PMID 23446348 (33):
NCKIPSD, METTL14, TMEM41B, ZNF860, DUSP28, IRAK3, DNAJC8, RRP7A, ZNF250, RTL8A, RPP30, SLC25A45, SUMF2, PDGFRA, UBXN2A, POLR2F, ZCCHC8, CEP20, DNAH17, RAD51, GNG4, DFFA, TMEM167A, EFCAB5, LSG1,
NRF1, FBXW2, ZNF70, ARL5B, ZFAND4, TMEM11, ALG10B, ESCO2

Weak evidence from PAR-CLIP, PMID 23592263 (220):
HAUS3, MAZ, RASGRP3, OPA3, DHX40, PRRC2A, GLG1, TGIF1, NACC2, SSBP2, RAB2B, SERAC1, SAP18, TTLL1, STARD3, TMEM184C, CIAPIN1, COPS7B, YAE1, IDS, DISC1, DTHD1, FKBP5, WNT7B, ZC3HAV1L,
FADS6, FOXC1, ZNF557, NLGN2, PCYT1A, LRRC20, ABCC6, COL5A1, ARHGAP31, CTDNEP1, ADA2, NKD2, HDAC5, ACVR1B, SLC4A2, UBE2B, RFT1, FBXL18, HOXC4, RNASEH2B, NOA1, UST, GCDH, KANSL1, UPK3BL1,
PGM2L1, TOMM20, EMID1, HOXB5, PDE4A, PISD, ZNF394, PNPLA6, PGAM4, STMN3, TM6SF2, RBM8A, CYP2W1, SORCS2, MLLT1, PAX5, ASB1, TTLL9, DDX19A, HAVCR2, DPH2, MAT2A, BTF3L4, CASKIN1, B3GALT5,
NLRP2, HIRIP3, PHB2, POC1A, CES2, METTL6, CILK1, NXN, CCL11, SHISA6, MIGA2, SIPA1, SLC35H1, PACSIN1, MBD6, OTULINL, CALML3, SPATA6, AMER1, SLC7A5, PARP11, SLC2A4, MBD4, AIP, POLR2J3,
GLI4, NTN1, KLHDC8A, SUGT1, ANK1, RARA, WFIKKN2, THY1, EPHB2, PROSER2, NUP43, TMEM209, PFKFB3, MEX3A, PSMD3, SYT7, ZNF490, TANGO2, XRCC6, SLC26A9, CANX, MPLKIP, BRSK1, CLSPN, SACK1B,
CES3, IRX2-DT, CRISPLD2, TNRC6B, PITPNA, GLYR1, ATXN7L3, ST7L, VSIR, YWHAE, CRTC2, FAAH, LAX1, POLD3, DLX2, SP2, DPF1, DPM2, CTDSP2, SLC29A2, ZNF317, MFRP, ADAR, KBTBD3, PAX2,
WNT3, KHSRP, TMEM239, NAA50, NAV2, SRRD, TBXA2R, MORN4, GATAD2A, PDPR, CRLF3, TEX261, ABL1, KBTBD12, ZNF710, ICOSLG, GNG3, USP22, SH3RF1, YWHAZ, TOB2, EFNA3, TPM3, NRBP1, BKGD,
MRPL18, URM1, EPB41L1, GP5, ACADL, ARRB1, RNF157, TSPYL4, GNB2, RXRA, PDE7B, TULP1, GPHA2, FOSL1, QDPR, SDC4, PHF12, PRX, NCOR2, REG4, ZFP69B, LBX1, MRPL12, KLF13, KCND1,
PLXND1, SCAMP4, KLF16, TMEM63C, HCFC1, PHAX, MYO1C, CYP20A1, VASH1, SIX3, GPR107, USB1, LETMD1, ZNF584, SLC35F6, KCNA5, CLSTN1, TIGD5, ADD2, SALL2

Weak evidence from PAR-CLIP, PMID 23708386 (1):
- UCP2 (uncoupling protein 2)

Weak evidence from PAR-CLIP, PMID 24398324 (7):
SRCAP, H2BC5, TERB2, SNTN, KRT8, MAG, USH1G

Weak evidence from PAR-CLIP, PMID 26701625 (87):
ADCY9, ADGRE5, ADRM1, AGAP1, AHDC1, ALDOA, AMOTL1, AP2M1, BCL2L1, BICDL1, C11orf98, C17orf75, CAMTA2, CD44, CDCP1, CELF1, CHST1, CLEC17A, COL1A1, CRY2, DCAF11, DUSP4, EIF1AD, EIF4G1, FAHD1,
FEM1A, FURIN, FZD7, GEN1, GPRC5A, GTF3C1, GTPBP1, HMGA1, ING4, IP6K1, KANK2, KCNH2, KLC2, KLHDC10, KLHL36, LRRC59, MICB, MICOS10-NBL1, MSN, MYO18A, MYPN, NACC1, NBL1, NCEH1, NECTIN1,
NFIC, NGFR, NPTXR, NTSR1, PCCB, PEAK1, PELP1, PGAM1, PGBD4, PHC2, PLCD3, PPP1R9B, PPP2R1A, PPP6R1, RAB1B, RAB5C, RNF187, SART3, SETD7, SLC5A5, SNX11, SPEM1, SSU72, SUPT7L, TCTN2,
TERF1, TGFBR3L, TRIR, TRMU, TSKU, TTC9C, YY1, ZBTB3, ZNF496, ZNF560, ZNF587, ZNF726

Weak evidence from PAR-CLIP, PMID 27292025 (93):
- RIF1 (replication timing regulatory factor 1)
- FAM151B (family with sequence similarity 151 member B)
- CD180 (CD180 molecule)
- MSMO1 (methylsterol monooxygenase 1)
- PDZD8 (PDZ domain containing 8)
- SP140L (SP140 like nuclear body protein)
- XTBD1 (XRN2 binding domain containing 1)
- CLPB (ClpB family mitochondrial disaggregase)
- TTL (tubulin tyrosine ligase)
- IRGQ (immunity related GTPase Q)
- SCO1 (synthesis of cytochrome C oxidase 1)
- S1PR2 (sphingosine-1-phosphate receptor 2)
- FDXACB1 (ferredoxin-fold anticodon binding domain containing 1)
- TLCD2 (TLC domain containing 2)
- PPFIBP1 (PPFIB scaffold protein 1)
- RANBP6 (RAN binding protein 6)
- VSTM4 (V-set and transmembrane domain containing 4)
- OTUD4 (OTU deubiquitinase 4)
- SERTAD1 (SERTA domain containing 1)
- ZNF713 (zinc finger protein 713)
- INTS13 (integrator complex subunit 13)
- NPC1L1 (NPC1 like intracellular cholesterol transporter 1)
- ZSCAN22 (zinc finger and SCAN domain containing 22)
- TGS1 (trimethylguanosine synthase 1)
- GNPTG (N-acetylglucosamine-1-phosphate transferase subunit gamma)
- SIGLEC14 (sialic acid binding Ig like lectin 14)
- PPP1R12B (protein phosphatase 1 regulatory subunit 12B)
- RPL18A (ribosomal protein L18a)
- FOXP4 (forkhead box P4)
- CRPPA (CDP-L-ribitol pyrophosphorylase A)
- CGNL1 (cingulin like 1)
- TNNI1 (troponin I1, slow skeletal type)
- CDR1 (cerebellar degeneration related 1)
- PTK6 (protein tyrosine kinase 6)
- LDLR (low density lipoprotein receptor)
- RESF1 (retroelement silencing factor 1)
- EEF2K (eukaryotic elongation factor 2 kinase)
- ASPA (aspartoacylase)
- IGSF8 (immunoglobulin superfamily member 8)
- TRAPPC2B (trafficking protein particle complex subunit 2B)
- NOL9 (nucleolar protein 9)
- DMKN (dermokine)
- GNAI3 (G protein subunit alpha i3)
- GCNT3 (glucosaminyl (N-acetyl) transferase 3, mucin type)
- VPS53 (VPS53 subunit of GARP complex)
- GIPC1 (GIPC PDZ domain containing family member 1)
- YPEL2 (yippee like 2)
- ULK2 (unc-51 like autophagy activating kinase 2)
- PLEKHG3 (pleckstrin homology and RhoGEF domain containing G3)
- ABCG8 (ATP binding cassette subfamily G member 8)
- TRMO (tRNA methyltransferase O)
- PLEKHG2 (pleckstrin homology and RhoGEF domain containing G2)
- SENP5 (SUMO specific peptidase 5)
- RDH10 (retinol dehydrogenase 10)
- POTEG (POTE ankyrin domain family member G)
- CYTH2 (cytohesin 2)
- HEXA (hexosaminidase subunit alpha)
- POTEM (POTE ankyrin domain family member M)
- TRIM72 (tripartite motif containing 72)
- MRPS23 (mitochondrial ribosomal protein S23)
- CXCL5 (C-X-C motif chemokine ligand 5)
- TCF23 (transcription factor 23)
- YES1 (YES proto-oncogene 1, Src family tyrosine kinase)
- TMED10 (transmembrane p24 trafficking protein 10)
- WFDC8 (WAP four-disulfide core domain 8)
- USP6NL (USP6 N-terminal like)
- PRR5-ARHGAP8 (PRR5-ARHGAP8 readthrough)
- ZNF790 (zinc finger protein 790)
- CNBP (CCHC-type zinc finger nucleic acid binding protein)
- CYP51A1 (cytochrome P450 family 51 subfamily A member 1)
- LRRC3C (leucine rich repeat containing 3C)
- REEP3 (receptor accessory protein 3)
- OCIAD2 (OCIA domain containing 2)
- TRIP13 (thyroid hormone receptor interactor 13)
- SRSF7 (serine and arginine rich splicing factor 7)
- NFAT5 (nuclear factor of activated T cells 5)
- MDM2 (MDM2 proto-oncogene)
- SPATA2 (spermatogenesis associated 2)
- BCL10 (BCL10 immune signaling adaptor)
- GINM1 (glycosylated integral membrane protein 1)
- TXNDC16 (thioredoxin domain containing 16)
- DNTTIP2 (deoxynucleotidyltransferase terminal interacting protein 2)
- ZNF329 (zinc finger protein 329)
- NBPF11 (NBPF member 11)
- SCRG1 (stimulator of chondrogenesis 1)
- CDC42EP4 (CDC42 effector protein 4)
- RASA4 (RAS p21 protein activator 4)
- ABHD12 (abhydrolase domain containing 12, lysophospholipase)
- FBXO48 (F-box protein 48)
- ZDHHC24 (zDHHC palmitoyltransferase 24)
- TYRO3 (TYRO3 protein tyrosine kinase)
- ESF1 (ESF1 nucleolar pre-rRNA processing protein)
- MYOM2 (myomesin 2)
